L-leucine biosynthesis in Metallosphaera sedula (strain ATCC 51363 / DSM 5348 / JCM 9185 / NBRC 15509 / TH2)

Class: Amino-acid biosynthesis

Sub-pathway: L-leucine from 3-methyl-2-oxobutanoate
Step 2 of 4: 3-isopropylmalate dehydratase large subunit, gene leuC (Msed_0830), UniProt A4YF03, EC 4.2.1.33
  (2R,3S)-3-isopropylmalate = (2S)-2-isopropylmalate [RHEA:32287]
  Cofactors: [4Fe-4S] cluster
  Evidence for the pathway: by sequence model
Step 2 of 4: 3-isopropylmalate dehydratase small subunit, gene leuD (Msed_0829), UniProt A4YF02, EC 4.2.1.33
  (2R,3S)-3-isopropylmalate = (2S)-2-isopropylmalate [RHEA:32287]
  Evidence for the pathway: by sequence model
